OptFlux repository model iCM925: Tyrosine metabolism /// Isoquinoline alkaloid biosynthesis
Organism: an organism that the file does not name
1 reaction and 1 gene.

- 34hpp + h -> 4hoxpacd + co2 in the cytoplasm. HPPCL, encoded by Cbei_4408.